Organism: Homo sapiens

Regulation collected from pathway and interaction resources:
1. MYC (Myc proto-oncogene protein) activates (majority of sources) or inhibits [this gene product] [ENCODE, TransmiR; PMID 17943719, 19066217, 20878079]
2. CCND1 (G1/S-specific cyclin-D1) induces transcription of [this gene product] [TransmiR; PMID 18695042, 28090171]
3. E2F1 (Transcription factor E2F1) induces transcription of [this gene product] [TransmiR; PMID 17135249, 19066217]
4. MYCN (N-myc proto-oncogene protein) induces transcription of [this gene product] [TransmiR; PMID 17943719, 19351822]
5. AR (Androgen receptor) induces transcription of [this gene product] [TransmiR; PMID 27501757]
6. BMPR1A (Bone morphogenetic protein receptor type-1A) induces transcription of [this gene product] [TransmiR; PMID 24068957]
7. CEBPB (CCAAT/enhancer-binding protein beta) represses transcription of [this gene product] [TransmiR; PMID 26868909]
8. E2F2 (Transcription factor E2F2) induces transcription of [this gene product] [TransmiR; PMID 17135249]
9. E2F3 (Transcription factor E2F3) induces transcription of [this gene product] [TransmiR; PMID 17135249]
10. ELK1 (ETS domain-containing protein Elk-1) induces transcription of [this gene product] [TransmiR; PMID 26472816]
11. ESR1 (Estrogen receptor) induces transcription of [this gene product] [TransmiR; PMID 19706389]
12. HES1 (Transcription factor HES-1) induces transcription of [this gene product] [TransmiR; PMID 23998804]
13. HIF1A (Hypoxia-inducible factor 1-alpha) represses transcription of [this gene product] [TransmiR; PMID 26165754]
14. MAPK14 (Mitogen-activated protein kinase 14) regulates transcription of [this gene product] [TransmiR; PMID 22828869]
15. MAX (Protein max) represses transcription of [this gene product] [ENCODE, TransmiR; PMID 21806958]
16. MNT (Max-binding protein MNT) represses transcription of [this gene product] [TransmiR; PMID 21806958]
17. MXI1 (Max-interacting protein 1) represses transcription of [this gene product] [ENCODE, TransmiR; PMID 21806958]
18. NANOG (Homeobox protein NANOG) induces transcription of [this gene product] [TransmiR; PMID 25392304]
19. NKX2-5 (Homeobox protein Nkx-2.5) induces transcription of [this gene product] [TransmiR; PMID 19148830]
20. PIM1 (Serine/threonine-protein kinase pim-1) induces transcription of [this gene product] [TransmiR; PMID 23749113]
21. RELA (Transcription factor p65) induces transcription of [this gene product] [TransmiR; PMID 20144951]
22. RUNX1 (Runt-related transcription factor 1) represses transcription of [this gene product] [TransmiR; PMID 17589498]
23. SMAD3 (SMAD family member 3) induces transcription of [this gene product] [TransmiR; PMID 24378993]
24. SP1 (Transcription factor Sp1) regulates transcription of [this gene product] [ENCODE, TransmiR; PMID 21806958]
25. SPI1 (Transcription factor PU.1) represses transcription of [this gene product] [TransmiR; PMID 21897363]
26. SREBF2 (Sterol regulatory element-binding protein 2) induces transcription of [this gene product] [TransmiR; PMID 25550454]
27. STAT3 (Signal transducer and activator of transcription 3) induces transcription of [this gene product] [TransmiR; PMID 19390056]
28. STAT5A (Signal transducer and activator of transcription 5A) induces transcription of [this gene product] [TransmiR; PMID 22389215]
29. TAF15 (TATA-binding protein-associated factor 2N) regulates transcription of [this gene product] [TransmiR; PMID 23128393]
30. TFAP2A (Transcription factor AP-2-alpha) induces transcription of [this gene product] [TransmiR; PMID 24068957]
31. TLX1 (T-cell leukemia homeobox protein 1) induces transcription of [this gene product] [TransmiR; PMID 19148830]
32. TLX3 (T-cell leukemia homeobox protein 3) induces transcription of [this gene product] [TransmiR; PMID 19148830]
33. TP53 (Cellular tumor antigen p53) represses transcription of [this gene product] [TransmiR; PMID 19696742]

Target: hsa-miR-20a-3p
Identifier: MIMAT0004493